2-nitronaphthalene
Homo sapiens, Comparative Toxicogenomics Database, MeSH C048317

2-nitronaphthalene results in decreased expression of mRNA:
- CXCL8 (PMID 23724284)
